zfyve27 (ZFIN:ZDB-GENE-061013-502)
GO-CAM causal activity model. Organism: Danio rerio.

Annotated activities:
- zfyve27 acts causally upstream of or within axonogenesis [genetic interaction: PMID 22573551]